N6AMT1 protein (gene N6AMT1, UniProt A4FV35, BMDBP01642)

Organism: Bos taurus
Type: enzyme
General function: Translation, ribosomal structure and biogenesis

Associated metabolites:
trans-Aconitic acid